Pentose Phosphate Pathway in Escherichia coli str. K-12 substr. MG1655
Subsystem of iJO1366, a genome-scale metabolic model of Escherichia coli str. K-12 substr. MG1655. It holds 12 reactions and 15 genes.

1. Glucose 6-phosphate dehydrogenase (G6PDH2r), EC 1.1.1.363, 1.1.1.49
   D-Glucose 6-phosphate + NADP+ <=> 6-phospho-D-glucono-1,5-lactone + H+ + NADPH  (cytosol)
   Genes: zwf [b1852]

2. 6-phosphogluconolactonase (PGL), EC 3.1.1.31
   6-phospho-D-glucono-1,5-lactone + H2O => 6-Phospho-D-gluconate + H+  (cytosol)
   Genes: pgl [b0767]

3. 6-phosphogluconate dehydratase (EDD), EC 4.2.1.12
   6-Phospho-D-gluconate => 2-Dehydro-3-deoxy-D-gluconate 6-phosphate + H2O  (cytosol)
   Genes: edd [b1851]

4. 2-dehydro-3-deoxy-phosphogluconate aldolase (EDA), EC 4.1.2.14, 4.1.2.55
   2-Dehydro-3-deoxy-D-gluconate 6-phosphate => Glyceraldehyde 3-phosphate + Pyruvate  (cytosol)
   Genes: eda [b1850]

5. Transketolase (TKT1), EC 2.2.1.1
   Alpha-D-Ribose 5-phosphate + D-Xylulose 5-phosphate <=> Glyceraldehyde 3-phosphate + Sedoheptulose 7-phosphate  (cytosol)
   Genes: tktA [b2935] or tktB [b2465]

6. Transketolase (TKT2), EC 2.2.1.1
   D-Erythrose 4-phosphate + D-Xylulose 5-phosphate <=> D-Fructose 6-phosphate + Glyceraldehyde 3-phosphate  (cytosol)
   Genes: tktA [b2935] or tktB [b2465]

7. Transaldolase (TALA), EC 2.2.1.2
   Glyceraldehyde 3-phosphate + Sedoheptulose 7-phosphate <=> D-Erythrose 4-phosphate + D-Fructose 6-phosphate  (cytosol)
   Genes: talA [b2464] or talB [b0008]

8. Sedoheptulose 1,7-bisphosphate D-glyceraldehyde-3-phosphate-lyase (FBA3), EC 4.1.2.13
   Sedoheptulose 1,7-bisphosphate <=> Dihydroxyacetone phosphate + D-Erythrose 4-phosphate  (cytosol)
   Genes: fbaA [b2925]

9. Phosphofructokinase (s7p) (PFK_3), EC 2.7.1.11
   ATP + Sedoheptulose 7-phosphate => ADP + H+ + Sedoheptulose 1,7-bisphosphate  (cytosol)
   Genes: pfkA [b3916]

10. Phosphogluconate dehydrogenase (GND), EC 1.1.1.44, 1.1.1.351
   6-Phospho-D-gluconate + NADP+ => CO2 + NADPH + D-Ribulose 5-phosphate  (cytosol)
   Genes: gnd [b2029]

11. Ribulose 5-phosphate 3-epimerase (RPE), EC 5.1.3.1
   D-Ribulose 5-phosphate <=> D-Xylulose 5-phosphate  (cytosol)
   Genes: sgcE [b4301] or rpe [b3386]

12. Ribose-5-phosphate isomerase (RPI), EC 5.3.1.6
   Alpha-D-Ribose 5-phosphate <=> D-Ribulose 5-phosphate  (cytosol)
   Genes: rpiA [b2914] or rpiB [b4090]